MNXR171387: reaction in the MetaNetX namespace

Reaction: (+)-dehydrodiconiferyl alcohol + H(+) + NADPH = NADP(+) + (R)-isodihydrodehydrodiconiferyl alcohol
Mass and charge balanced.
Compounds:
- (+)-dehydrodiconiferyl alcohol (MNXM169440; chebi:143256), C20H22O6, charge 0, SMILES COC1=CC([C@H]2OC3=C(C=C(/C=C/CO)C=C3OC)[C@@H]2CO)=CC=C1O
- H(+) (MNXM1; mnx:PROTON), H, charge 1, SMILES [H+]
- NADPH (MNXM738702; chebi:57783), C21H26N7O17P3, charge -4, SMILES NC(=O)C1=CN([C@@H]2O[C@H](COP(=O)([O-])OP(=O)([O-])OC[C@H]3O[C@@H](N4C=NC5=C4N=CN=C5N)[C@H](OP(=O)([O-])[O-])[C@@H]3O)[C@@H](O)[C@H]2O)C=CC1
- NADP(+) (MNXM5; chebi:58349), C21H25N7O17P3, charge -3, SMILES NC(=O)C1=CC=C[N+]([C@@H]2O[C@H](COP(=O)([O-])OP(=O)([O-])OC[C@H]3O[C@@H](N4C=NC5=C4N=CN=C5N)[C@H](OP(=O)([O-])[O-])[C@@H]3O)[C@@H](O)[C@H]2O)=C1
- (R)-isodihydrodehydrodiconiferyl alcohol (MNXM747048; chebi:143260), C20H24O6, charge 0, SMILES COC1=CC(C[C@@H](CO)C2=CC(/C=C/CO)=CC(OC)=C2O)=CC=C1O

The same reaction in each source database:
- Rhea 59844: (+)-dehydrodiconiferyl alcohol + NADPH + H(+) = (R)-isodihydrodehydrodiconiferyl alcohol + NADP(+)
